MNXR154890: Biomass component: RNA

Reaction: 1000 Biomass: RNA (MNXM1092611) + 3121.7 diphosphate (MNXM11) = 799.7 UTP (MNXM1101474) + 761.2 GTP (MNXM1103553) + 761.2 CTP (MNXM1103718) + 799.7 ATP (MNXM3)
Not balanced or not checked.
Compounds:
- Biomass: RNA (MNXM1092611; biggM:biomass_rna)
- diphosphate (MNXM11; chebi:33019), HO7P2, charge -3, SMILES [H]OP(=O)([O-])OP(=O)([O-])[O-]
- UTP (MNXM1101474; chebi:46398), C9H11N2O15P3, charge -4, SMILES O=C1C=CN([C@@H]2O[C@H](COP(=O)([O-])OP(=O)([O-])OP(=O)([O-])[O-])[C@@H](O)[C@H]2O)C(=O)N1
- GTP (MNXM1103553; chebi:37565), C10H12N5O14P3, charge -4, SMILES NC1=NC2=C(N=CN2[C@@H]2O[C@H](COP(=O)([O-])OP(=O)([O-])OP(=O)([O-])[O-])[C@@H](O)[C@H]2O)C(=O)N1
- CTP (MNXM1103718; chebi:37563), C9H12N3O14P3, charge -4, SMILES NC1=NC(=O)N([C@@H]2O[C@H](COP(=O)([O-])OP(=O)([O-])OP(=O)([O-])[O-])[C@@H](O)[C@H]2O)C=C1
- ATP (MNXM3; chebi:30616), C10H12N5O13P3, charge -4, SMILES NC1=NC=NC2=C1N=CN2[C@@H]1O[C@H](COP(=O)([O-])OP(=O)([O-])OP(=O)([O-])[O-])[C@@H](O)[C@H]1O

The same reaction in each source database:
- BiGG BIOMASS_RNA_c (Biomass component: RNA): 3.1217 Diphosphate + Biomass: RNA = 0.7997 ATP C10H12N5O13P3 + 0.7612 CTP C9H12N3O14P3 + 0.7612 GTP C10H12N5O14P3 + 0.7997 UTP C9H11N2O15P3
